MNXR110409: dTDP-3-amino-2,3,6-trideoxy-4-keto-D-glucose:2-oxoglutarate aminotransferase

Reaction: 2-oxoglutarate + dTDP-3-amino-2,3,6-trideoxy-D-threo-hexopyranos-4-ulose = H(+) + dTDP-3,4-didehydro-2,6-dideoxy-alpha-D-glucose + L-glutamate
Mass and charge balanced.
Compounds:
- 2-oxoglutarate (MNXM1368744; chebi:16810), C5H4O5, charge -2, SMILES O=C([O-])CCC(=O)C(=O)[O-]
- dTDP-3-amino-2,3,6-trideoxy-D-threo-hexopyranos-4-ulose (MNXM7328; chebi:32332), C16H25N3O13P2, charge 0, SMILES CC1=CN([C@H]2C[C@H](O)[C@@H](COP(=O)(O)OP(=O)(O)O[C@@H]3C[C@@H](N)C(=O)[C@@H](C)O3)O2)C(=O)NC1=O
- H(+) (MNXM1; mnx:PROTON), H, charge 1, SMILES [H+]
- dTDP-3,4-didehydro-2,6-dideoxy-alpha-D-glucose (MNXM6260; chebi:84540), C16H20N2O14P2, charge -2, SMILES CC1=CN([C@H]2C[C@H](O)[C@@H](COP(=O)([O-])OP(=O)([O-])O[C@@H]3CC(=O)C(=O)[C@@H](C)O3)O2)C(=O)NC1=O
- L-glutamate (MNXM741173; chebi:29985), C5H8NO4, charge -1, SMILES [NH3+][C@@H](CCC(=O)[O-])C(=O)[O-]
EC numbers: 2.6.1; 2.6.1.-

The same reaction in each source database:
- KEGG R06631 (dTDP-3-amino-2,3,6-trideoxy-4-keto-D-glucose:2-oxoglutarate aminotransferase): dTDP-3,4-dioxo-2,6-dideoxy-D-glucose + L-Glutamate <=> dTDP-3-amino-2,3,6-trideoxy-4-keto-D-glucose + 2-Oxoglutarate
- MetaCyc RXN-15233: dTDP-3-amino-4-dehydro-2,3,6-trideoxy-alpha-D-glucose + 2-oxoglutarate <=> dTDP-3,4-didehydro-2,6-dideoxy-alpha-D-glucose + L-glutamate
- ModelSEED rxn47370: 2-Oxoglutarate + dTDP-3-amino-2,3,6-trideoxy-D-threo-hexopyranos-4-ulose = L-Glutamate + dTDP-3,4-dioxo-2,6-dideoxy-D-glucose
